phosphoribosyl-AMP cyclohydrolase
Rhea reaction RHEA:20049 (part 1 of 2)

Enzyme classification: EC 3.5.4.19, phosphoribosyl-AMP cyclohydrolase
Equation: 1-(5-phospho-beta-D-ribosyl)-5'-AMP + H2O = 1-(5-phospho-beta-D-ribosyl)-5-[(5-phospho-beta-D-ribosylamino)methylideneamino]imidazole-4-carboxamide
Left side:
- 1-(5-phospho-beta-D-ribosyl)-5'-AMP [1-(5-phosphonato-β-D-ribosyl)-5'-AMP(4−)]: CHEBI:59457; formula C15H19N5O14P2, charge -4; SMILES N=c1c2ncn([C@@H]3O[C@H](COP(=O)([O-])[O-])[C@@H](O)[C@H]3O)c2ncn1[C@@H]1O[C@H](COP(=O)([O-])[O-])[C@@H](O)[C@H]1O
- H2O [water]: CHEBI:15377; formula H2O, charge 0; SMILES O
Right side:
- 1-(5-phospho-beta-D-ribosyl)-5-[(5-phospho-beta-D-ribosylamino)methylideneamino]imidazole-4-carboxamide [1-(5-phospho-β-D-ribosyl)-5-[(5-phospho-β-D-ribosylamino)methylideneamino]imidazole-4-carboxamide(4−)]: CHEBI:58435; formula C15H21N5O15P2, charge -4; SMILES NC(=O)c1ncn([C@@H]2O[C@H](COP(=O)([O-])[O-])[C@@H](O)[C@H]2O)c1/N=C/N[C@@H]1O[C@H](COP(=O)([O-])[O-])[C@@H](O)[C@H]1O
Reaction SMILES (left to right): N=C1C2=C(/N=C\N1[C@@H]1O[C@H](COP(=O)([O-])[O-])[C@@H](O)[C@H]1O)N([C@@H]1O[C@H](COP(=O)([O-])[O-])[C@@H](O)[C@H]1O)C=N2.[H]O[H]>>NC(=O)C1=C(/N=C/N[C@@H]2O[C@H](COP(=O)([O-])[O-])[C@@H](O)[C@H]2O)N([C@@H]2O[C@H](COP(=O)([O-])[O-])[C@@H](O)[C@H]2O)C=N1
Status: approved, chemically balanced.
Gene Ontology function: GO:0004635 phosphoribosyl-AMP cyclohydrolase activity
Cross-references: EcoCyc HISTCYCLOHYD-RXN; MetaCyc HISTCYCLOHYD-RXN; KEGG R04037

Enzymes curated in Swiss-Prot (359 proteins, 358 organisms):
- Arabidopsis thaliana (Mouse-ear cress): HISN2, Histidine biosynthesis bifunctional protein hisIE, chloroplastic (O82768; experimental; PMID:9733547)
- Methanococcus vannielii: hisI, Phosphoribosyl-AMP cyclohydrolase (Q50837; experimental; PMID:9931020)
- Methanothermobacter thermautotrophicus (strain ATCC 29096 / DSM 1053 / JCM 10044 / NBRC 100330 / Delta H) (Methanobacterium thermoautotrophicum): hisI, Phosphoribosyl-AMP cyclohydrolase (O26347; experimental; PMID:16042384)
- Acidiphilium cryptum (strain JF-5): hisI, Phosphoribosyl-AMP cyclohydrolase (A5G0S8; by sequence model)
- Acidothermus cellulolyticus (strain ATCC 43068 / DSM 8971 / 11B): hisI, Phosphoribosyl-AMP cyclohydrolase (A0LTT2; by sequence model)
- Acidovorax ebreus (strain TPSY) (Diaphorobacter sp. (strain TPSY)): hisI, Phosphoribosyl-AMP cyclohydrolase (B9MDW4; by sequence model)
- Acidovorax sp. (strain JS42): hisI, Phosphoribosyl-AMP cyclohydrolase (A1W445; by sequence model)
- Agrobacterium fabrum (strain C58 / ATCC 33970) (Agrobacterium tumefaciens (strain C58)): hisI, Phosphoribosyl-AMP cyclohydrolase (Q8UEK7; by sequence model)
- Albidiferax ferrireducens (strain ATCC BAA-621 / DSM 15236 / T118) (Rhodoferax ferrireducens): hisI, Phosphoribosyl-AMP cyclohydrolase (Q21U90; by sequence model)
- Alcanivorax borkumensis (strain ATCC 700651 / DSM 11573 / NCIMB 13689 / SK2): hisI, Phosphoribosyl-AMP cyclohydrolase (Q0VML6; by sequence model)
- Alkalilimnicola ehrlichii (strain ATCC BAA-1101 / DSM 17681 / MLHE-1): hisI, Phosphoribosyl-AMP cyclohydrolase (Q0A9D7; by sequence model)
- Aquifex aeolicus (strain VF5): hisI, Histidine biosynthesis bifunctional protein HisIE (O67780)
- Archaeoglobus fulgidus (strain ATCC 49558 / DSM 4304 / JCM 9628 / NBRC 100126 / VC-16): hisI, Phosphoribosyl-AMP cyclohydrolase (O28329; by sequence model)
- Aromatoleum aromaticum (strain DSM 19018 / LMG 30748 / EbN1) (Azoarcus sp. (strain EbN1)): hisI, Phosphoribosyl-AMP cyclohydrolase (Q5P796; by sequence model)
- Arthrobacter sp. (strain FB24): hisI, Phosphoribosyl-AMP cyclohydrolase (A0JVK7; by sequence model)
- Azoarcus olearius: hisI, Phosphoribosyl-AMP cyclohydrolase (A1KAV3; by sequence model)
- Azotobacter chroococcum mcd 1: hisI, Phosphoribosyl-AMP cyclohydrolase (Q43925; by sequence model)
- Azotobacter vinelandii (strain DJ / ATCC BAA-1303): hisI, Phosphoribosyl-AMP cyclohydrolase (C1DHS5; by sequence model)
- Bacillus anthracis: hisI, Phosphoribosyl-AMP cyclohydrolase (P60540; by sequence model)
- Bacillus anthracis (strain CDC 684 / NRRL 3495): hisI, Phosphoribosyl-AMP cyclohydrolase (C3L9P6; by sequence model)
- Bacillus cereus (strain 03BB102): hisI, Phosphoribosyl-AMP cyclohydrolase (C1EMQ8; by sequence model)
- Bacillus cereus (strain AH187): hisI, Phosphoribosyl-AMP cyclohydrolase (B7HKD5; by sequence model)
- Bacillus cereus (strain AH820): hisI, Phosphoribosyl-AMP cyclohydrolase (B7JFZ6; by sequence model)
- Bacillus cereus (strain ATCC 10987 / NRS 248): hisI, Phosphoribosyl-AMP cyclohydrolase (P62393; by sequence model)
- Bacillus cereus (strain ATCC 14579 / DSM 31 / CCUG 7414 / JCM 2152 / NBRC 15305 / NCIMB 9373 / NCTC 2599 / NRRL B-3711): hisI, Phosphoribosyl-AMP cyclohydrolase (Q81G01; by sequence model)
- Bacillus cereus (strain B4264): hisI, Phosphoribosyl-AMP cyclohydrolase (B7HHG6; by sequence model)
- Bacillus cereus (strain G9842): hisI, Phosphoribosyl-AMP cyclohydrolase (B7INA4; by sequence model)
- Bacillus cereus (strain Q1): hisI, Phosphoribosyl-AMP cyclohydrolase (B9IV01; by sequence model)
- Bacillus cereus (strain ZK / E33L): hisI, Phosphoribosyl-AMP cyclohydrolase (Q63DW7; by sequence model)
- Bacillus cytotoxicus (strain DSM 22905 / CIP 110041 / 391-98 / NVH 391-98): hisI, Phosphoribosyl-AMP cyclohydrolase (A7GMV1; by sequence model)
- Bacillus subtilis (strain 168): hisI, Histidine biosynthesis bifunctional protein HisIE (O34912)
- Bacillus thuringiensis (strain Al Hakam): hisI, Phosphoribosyl-AMP cyclohydrolase (A0RBM3; by sequence model)
- Bacillus thuringiensis subsp. konkukian (strain 97-27): hisI, Phosphoribosyl-AMP cyclohydrolase (Q6HLE2; by sequence model)
- Bacteroides thetaiotaomicron (strain ATCC 29148 / DSM 2079 / JCM 5827 / CCUG 10774 / NCTC 10582 / VPI-5482 / E50): hisI, Histidine biosynthesis bifunctional protein HisIE (Q8A7Z7; by sequence model)
- Bifidobacterium adolescentis (strain ATCC 15703 / DSM 20083 / NCTC 11814 / E194a): hisI, Phosphoribosyl-AMP cyclohydrolase (A1A1I6; by sequence model)
- Bifidobacterium longum (strain DJO10A): hisI, Phosphoribosyl-AMP cyclohydrolase (B3DRT9; by sequence model)
- Bifidobacterium longum (strain NCC 2705): hisI, Phosphoribosyl-AMP cyclohydrolase (Q8G6F6; by sequence model)
- Bifidobacterium longum subsp. infantis (strain ATCC 15697 / DSM 20088 / JCM 1222 / NCTC 11817 / S12): hisI, Phosphoribosyl-AMP cyclohydrolase (B7GQS6; by sequence model)
- Blochmanniella floridana: hisI, Histidine biosynthesis bifunctional protein HisIE (Q7VQW4; by sequence model)
- Bordetella avium (strain 197N): hisI, Phosphoribosyl-AMP cyclohydrolase (Q2KTT0; by sequence model)
- Bordetella bronchiseptica (strain ATCC BAA-588 / NCTC 13252 / RB50) (Alcaligenes bronchisepticus): hisI, Phosphoribosyl-AMP cyclohydrolase (Q7WDX8; by sequence model)
- Bordetella parapertussis (strain 12822 / ATCC BAA-587 / NCTC 13253): hisI, Phosphoribosyl-AMP cyclohydrolase (Q7W2X8; by sequence model)
- Bordetella pertussis (strain Tohama I / ATCC BAA-589 / NCTC 13251): hisI, Phosphoribosyl-AMP cyclohydrolase (Q7VSY5; by sequence model)
- Bordetella petrii (strain ATCC BAA-461 / DSM 12804 / CCUG 43448 / CIP 107267 / Se-1111R): hisI, Phosphoribosyl-AMP cyclohydrolase (A9HWB8; by sequence model)
- Bradyrhizobium diazoefficiens (strain JCM 10833 / BCRC 13528 / IAM 13628 / NBRC 14792 / USDA 110): hisI, Phosphoribosyl-AMP cyclohydrolase (Q89IW3; by sequence model)
- Bradyrhizobium sp. (strain BTAi1 / ATCC BAA-1182): hisI, Phosphoribosyl-AMP cyclohydrolase (A5ELY1; by sequence model)
- Bradyrhizobium sp. (strain ORS 278): hisI, Phosphoribosyl-AMP cyclohydrolase (A4YSB5; by sequence model)
- Brucella abortus (strain 2308): hisI, Phosphoribosyl-AMP cyclohydrolase (Q2YQ02; by sequence model)
- Brucella abortus (strain S19): hisI, Phosphoribosyl-AMP cyclohydrolase (B2S5T1; by sequence model)
- Brucella abortus biovar 1 (strain 9-941): hisI, Phosphoribosyl-AMP cyclohydrolase (Q57D60; by sequence model)
- Brucella anthropi (strain ATCC 49188 / DSM 6882 / CCUG 24695 / JCM 21032 / LMG 3331 / NBRC 15819 / NCTC 12168 / Alc 37) (Ochrobactrum anthropi): hisI, Phosphoribosyl-AMP cyclohydrolase (A6X0X1; by sequence model)
- Brucella canis (strain ATCC 23365 / NCTC 10854 / RM-666): hisI, Phosphoribosyl-AMP cyclohydrolase (A9M587; by sequence model)
- Brucella melitensis biotype 1 (strain ATCC 23456 / CCUG 17765 / NCTC 10094 / 16M): hisI, Phosphoribosyl-AMP cyclohydrolase (Q8YH95; by sequence model)
- Brucella melitensis biotype 2 (strain ATCC 23457): hisI, Phosphoribosyl-AMP cyclohydrolase (C0RJ48; by sequence model)
- Brucella suis (strain ATCC 23445 / NCTC 10510): hisI, Phosphoribosyl-AMP cyclohydrolase (B0CGM5; by sequence model)
- Brucella suis biovar 1 (strain 1330): hisI, Phosphoribosyl-AMP cyclohydrolase (Q8G0L3; by sequence model)
- Buchnera aphidicola subsp. Acyrthosiphon pisum (strain APS) (Acyrthosiphon pisum symbiotic bacterium): hisI, Histidine biosynthesis bifunctional protein HisIE (P57207)
- Buchnera aphidicola subsp. Baizongia pistaciae (strain Bp): hisI, Histidine biosynthesis bifunctional protein HisIE (Q89AX6)
- Buchnera aphidicola subsp. Schizaphis graminum (strain Sg): hisI, Histidine biosynthesis bifunctional protein HisIE (Q9ZHE0)
- Burkholderia ambifaria (strain ATCC BAA-244 / DSM 16087 / CCUG 44356 / LMG 19182 / AMMD) (Burkholderia cepacia (strain AMMD)): hisI, Phosphoribosyl-AMP cyclohydrolase (Q0BIW3; by sequence model)
- Burkholderia ambifaria (strain MC40-6): hisI, Phosphoribosyl-AMP cyclohydrolase (B1YRW2; by sequence model)
- Burkholderia cenocepacia (strain ATCC BAA-245 / DSM 16553 / LMG 16656 / NCTC 13227 / J2315 / CF5610) (Burkholderia cepacia (strain J2315)): hisI, Phosphoribosyl-AMP cyclohydrolase (B4E642; by sequence model)
- Burkholderia cenocepacia (strain HI2424): hisI, Phosphoribosyl-AMP cyclohydrolase (A0K3V9; by sequence model)
- Burkholderia lata (strain ATCC 17760 / DSM 23089 / LMG 22485 / NCIMB 9086 / R18194 / 383): hisI, Phosphoribosyl-AMP cyclohydrolase (Q39K84; by sequence model)
- Burkholderia mallei (strain ATCC 23344): hisI, Phosphoribosyl-AMP cyclohydrolase (Q62GE6; by sequence model)
- Burkholderia mallei (strain NCTC 10229): hisI, Phosphoribosyl-AMP cyclohydrolase (A2S755; by sequence model)
- Burkholderia mallei (strain NCTC 10247): hisI, Phosphoribosyl-AMP cyclohydrolase (A3MPU3; by sequence model)
- Burkholderia mallei (strain SAVP1): hisI, Phosphoribosyl-AMP cyclohydrolase (A1V8H6; by sequence model)
- Burkholderia multivorans (strain ATCC 17616 / 249): hisI, Phosphoribosyl-AMP cyclohydrolase (Q845U6; by sequence model)
- Burkholderia orbicola (strain AU 1054): hisI, Phosphoribosyl-AMP cyclohydrolase (Q1BS32; by sequence model)
- Burkholderia orbicola (strain MC0-3): hisI, Phosphoribosyl-AMP cyclohydrolase (B1JUA6; by sequence model)
- Burkholderia pseudomallei (strain 1106a): hisI, Phosphoribosyl-AMP cyclohydrolase (A3P026; by sequence model)
- Burkholderia pseudomallei (strain 1710b): hisI, Phosphoribosyl-AMP cyclohydrolase (Q3JN03; by sequence model)
- Burkholderia pseudomallei (strain 668): hisI, Phosphoribosyl-AMP cyclohydrolase (A3NE92; by sequence model)
- Burkholderia pseudomallei (strain K96243): hisI, Phosphoribosyl-AMP cyclohydrolase (Q63Q93; by sequence model)
- Burkholderia vietnamiensis (strain G4 / LMG 22486) (Burkholderia cepacia (strain R1808)): hisI, Phosphoribosyl-AMP cyclohydrolase (A4JAX0; by sequence model)
- Caldanaerobacter subterraneus subsp. tengcongensis (strain DSM 15242 / JCM 11007 / NBRC 100824 / MB4) (Thermoanaerobacter tengcongensis): hisI, Histidine biosynthesis bifunctional protein HisIE (Q8R886; by sequence model)
- Campylobacter jejuni subsp. jejuni serotype O:2 (strain ATCC 700819 / NCTC 11168): hisI, Histidine biosynthesis bifunctional protein HisIE (Q9PM71)
- Candida albicans (Yeast): HIS4, Histidine biosynthesis trifunctional protein (O74712)
- Caulobacter sp. (strain K31): hisI, Phosphoribosyl-AMP cyclohydrolase (B0T5D0; by sequence model)
- Caulobacter vibrioides (strain ATCC 19089 / CIP 103742 / CB 15) (Caulobacter crescentus): hisI, Phosphoribosyl-AMP cyclohydrolase (Q9AAY5; by sequence model)
- Caulobacter vibrioides (strain NA1000 / CB15N) (Caulobacter crescentus): hisI, Phosphoribosyl-AMP cyclohydrolase (B8GZS0; by sequence model)
- Cellvibrio japonicus (strain Ueda107) (Pseudomonas fluorescens subsp. cellulosa): hisI, Phosphoribosyl-AMP cyclohydrolase (B3PK83; by sequence model)
- Cenarchaeum symbiosum (strain A): hisI, Phosphoribosyl-AMP cyclohydrolase (A0RZ79; by sequence model)
- Cereibacter sphaeroides (strain ATCC 17023 / DSM 158 / JCM 6121 / CCUG 31486 / LMG 2827 / NBRC 12203 / NCIMB 8253 / ATH 2.4.1.) (Rhodobacter sphaeroides): hisI, Phosphoribosyl-AMP cyclohydrolase (Q53158; by sequence model)
- Cereibacter sphaeroides (strain ATCC 17025 / ATH 2.4.3) (Rhodobacter sphaeroides): hisI, Phosphoribosyl-AMP cyclohydrolase (A4WRQ0; by sequence model)
- Cereibacter sphaeroides (strain ATCC 17029 / ATH 2.4.9) (Rhodobacter sphaeroides): hisI, Phosphoribosyl-AMP cyclohydrolase (A3PJ78; by sequence model)
- Cereibacter sphaeroides (strain KD131 / KCTC 12085) (Rhodobacter sphaeroides): hisI, Phosphoribosyl-AMP cyclohydrolase (B9KRK6; by sequence model)
- Chelativorans sp. (strain BNC1): hisI, Phosphoribosyl-AMP cyclohydrolase (Q11JM5; by sequence model)
- Chlorobaculum parvum (strain DSM 263 / NCIMB 8327) (Chlorobium vibrioforme subsp. thiosulfatophilum): hisI, Phosphoribosyl-AMP cyclohydrolase (B3QLJ0; by sequence model)
- Chlorobaculum tepidum (strain ATCC 49652 / DSM 12025 / NBRC 103806 / TLS) (Chlorobium tepidum): hisI, Phosphoribosyl-AMP cyclohydrolase (Q8KF68; by sequence model)
- Chlorobium chlorochromatii (strain CaD3): hisI, Phosphoribosyl-AMP cyclohydrolase (Q3AT43; by sequence model)
- Chlorobium limicola (strain DSM 245 / NBRC 103803 / 6330): hisI, Phosphoribosyl-AMP cyclohydrolase (B3EFT2; by sequence model)
- Chlorobium luteolum (strain DSM 273 / BCRC 81028 / 2530) (Pelodictyon luteolum): hisI, Phosphoribosyl-AMP cyclohydrolase (Q3B281; by sequence model)
- Chlorobium phaeobacteroides (strain BS1): hisI, Phosphoribosyl-AMP cyclohydrolase (B3EM52; by sequence model)
- Chlorobium phaeobacteroides (strain DSM 266 / SMG 266 / 2430): hisI, Phosphoribosyl-AMP cyclohydrolase (A1BDQ9; by sequence model)
- Chlorobium phaeovibrioides (strain DSM 265 / 1930) (Prosthecochloris vibrioformis (strain DSM 265)): hisI, Phosphoribosyl-AMP cyclohydrolase (A4SG83; by sequence model)
- Chloroherpeton thalassium (strain ATCC 35110 / GB-78): hisI, Phosphoribosyl-AMP cyclohydrolase (B3QU88; by sequence model)
- Chromobacterium violaceum (strain ATCC 12472 / DSM 30191 / JCM 1249 / CCUG 213 / NBRC 12614 / NCIMB 9131 / NCTC 9757 / MK): hisI, Phosphoribosyl-AMP cyclohydrolase (Q7P0E7; by sequence model)
- Chromohalobacter israelensis (strain ATCC BAA-138 / DSM 3043 / CIP 106854 / NCIMB 13768 / 1H11) (Chromohalobacter salexigens): hisI, Phosphoribosyl-AMP cyclohydrolase (Q1QWC3; by sequence model)
- Citrifermentans bemidjiense (strain ATCC BAA-1014 / DSM 16622 / JCM 12645 / Bem) (Geobacter bemidjiensis): hisI, Phosphoribosyl-AMP cyclohydrolase (B5EE14; by sequence model)
- Clavibacter michiganensis subsp. michiganensis (strain NCPPB 382): hisI, Phosphoribosyl-AMP cyclohydrolase (A5CRW1; by sequence model)
- Clavibacter sepedonicus (Clavibacter michiganensis subsp. sepedonicus): hisI, Phosphoribosyl-AMP cyclohydrolase (B0REU6; by sequence model)
- Clostridium acetobutylicum (strain ATCC 824 / DSM 792 / JCM 1419 / IAM 19013 / LMG 5710 / NBRC 13948 / NRRL B-527 / VKM B-1787 / 2291 / W): hisI, Phosphoribosyl-AMP cyclohydrolase (Q97KH7; by sequence model)
- Clostridium beijerinckii (strain ATCC 51743 / NCIMB 8052) (Clostridium acetobutylicum): hisI, Phosphoribosyl-AMP cyclohydrolase (A6LT23; by sequence model)
- Clostridium botulinum (strain 657 / Type Ba4): hisI, Phosphoribosyl-AMP cyclohydrolase (C3KVX7; by sequence model)
- Clostridium botulinum (strain ATCC 19397 / Type A): hisI, Phosphoribosyl-AMP cyclohydrolase (A7FU83; by sequence model)
- Clostridium botulinum (strain Alaska E43 / Type E3): hisI, Phosphoribosyl-AMP cyclohydrolase (B2UX19; by sequence model)
- Clostridium botulinum (strain Hall / ATCC 3502 / NCTC 13319 / Type A): hisI, Phosphoribosyl-AMP cyclohydrolase (A5I247; by sequence model)
- Clostridium botulinum (strain Kyoto / Type A2): hisI, Phosphoribosyl-AMP cyclohydrolase (C1FN43; by sequence model)
- Clostridium botulinum (strain Okra / Type B1): hisI, Phosphoribosyl-AMP cyclohydrolase (B1ILB1; by sequence model)
- Corynebacterium diphtheriae (strain ATCC 700971 / NCTC 13129 / Biotype gravis): hisI, Phosphoribosyl-AMP cyclohydrolase (P60541; by sequence model)
- Corynebacterium efficiens (strain DSM 44549 / YS-314 / AJ 12310 / JCM 11189 / NBRC 100395): hisI, Phosphoribosyl-AMP cyclohydrolase (Q8FP00; by sequence model)
- Corynebacterium glutamicum (strain ATCC 13032 / DSM 20300 / JCM 1318 / BCRC 11384 / CCUG 27702 / LMG 3730 / NBRC 12168 / NCIMB 10025 / NRRL B-2784 / 534): hisI, Phosphoribosyl-AMP cyclohydrolase (Q8NNT9; by sequence model)
- Corynebacterium glutamicum (strain R): hisI, Phosphoribosyl-AMP cyclohydrolase (A4QFF8; by sequence model)
- Corynebacterium jeikeium (strain K411): hisI, Phosphoribosyl-AMP cyclohydrolase (Q4JW51; by sequence model)
- Cupriavidus metallidurans (strain ATCC 43123 / DSM 2839 / NBRC 102507 / CH34) (Ralstonia metallidurans): hisI, Phosphoribosyl-AMP cyclohydrolase (Q1LIB3; by sequence model)
- Cupriavidus necator (strain ATCC 17699 / DSM 428 / KCTC 22496 / NCIMB 10442 / H16 / Stanier 337) (Ralstonia eutropha): hisI, Phosphoribosyl-AMP cyclohydrolase (Q0K694; by sequence model)
- Cupriavidus pinatubonensis (strain JMP 134 / LMG 1197) (Cupriavidus necator (strain JMP 134)): hisI, Phosphoribosyl-AMP cyclohydrolase (Q46WL9; by sequence model)
- Cupriavidus taiwanensis (strain DSM 17343 / BCRC 17206 / CCUG 44338 / CIP 107171 / LMG 19424 / R1) (Ralstonia taiwanensis (strain LMG 19424)): hisI, Phosphoribosyl-AMP cyclohydrolase (B3R793; by sequence model)
- Cutibacterium acnes (strain DSM 16379 / KPA171202) (Propionibacterium acnes): hisI, Phosphoribosyl-AMP cyclohydrolase (Q6A8P2; by sequence model)
- Dechloromonas aromatica (strain RCB): hisI, Phosphoribosyl-AMP cyclohydrolase (Q47AM4; by sequence model)
- Deinococcus radiodurans (strain ATCC 13939 / DSM 20539 / JCM 16871 / CCUG 27074 / LMG 4051 / NBRC 15346 / NCIMB 9279 / VKM B-1422 / R1): hisI, Histidine biosynthesis bifunctional protein HisIE (Q9RWD6)
- Delftia acidovorans (strain DSM 14801 / SPH-1): hisI, Phosphoribosyl-AMP cyclohydrolase (A9BXA2; by sequence model)
- Desulfatibacillum aliphaticivorans: hisI, Phosphoribosyl-AMP cyclohydrolase (B8FLE7; by sequence model)
- Desulforapulum autotrophicum (strain ATCC 43914 / DSM 3382 / VKM B-1955 / HRM2) (Desulfobacterium autotrophicum): hisI, Phosphoribosyl-AMP cyclohydrolase (C0QLA8; by sequence model)
- Desulfosudis oleivorans (strain DSM 6200 / JCM 39069 / Hxd3) (Desulfococcus oleovorans): hisI, Phosphoribosyl-AMP cyclohydrolase (A8ZXG8; by sequence model)
- Desulfotalea psychrophila (strain LSv54 / DSM 12343): hisI, Phosphoribosyl-AMP cyclohydrolase (Q6AJV8; by sequence model)
- Dinoroseobacter shibae (strain DSM 16493 / NCIMB 14021 / DFL 12): hisI, Phosphoribosyl-AMP cyclohydrolase (A8LK58; by sequence model)
- Erythrobacter litoralis (strain HTCC2594): hisI, Phosphoribosyl-AMP cyclohydrolase (Q2NAM2; by sequence model)
- Escherichia coli (strain K12): hisI, Histidine biosynthesis bifunctional protein HisIE (P06989)
- Escherichia coli O157:H7: hisI, Histidine biosynthesis bifunctional protein HisIE (Q9S5G3)
- Escherichia coli O6:H1 (strain CFT073 / ATCC 700928 / UPEC): hisI, Histidine biosynthesis bifunctional protein HisIE (Q8FG47; by sequence model)
- Frankia alni (strain DSM 45986 / CECT 9034 / ACN14a): hisI, Phosphoribosyl-AMP cyclohydrolase (Q0RFX5; by sequence model)
- Geobacter metallireducens (strain ATCC 53774 / DSM 7210 / GS-15): hisI, Phosphoribosyl-AMP cyclohydrolase (Q39UE8; by sequence model)
- Geobacter sp. (strain M21): hisI, Phosphoribosyl-AMP cyclohydrolase (C6E0X3; by sequence model)
- Geobacter sulfurreducens (strain ATCC 51573 / DSM 12127 / PCA): hisI, Phosphoribosyl-AMP cyclohydrolase (P60542; by sequence model)
- Geotalea daltonii (strain DSM 22248 / JCM 15807 / FRC-32) (Geobacter daltonii): hisI, Phosphoribosyl-AMP cyclohydrolase (B9M8U6; by sequence model)
- Geotalea uraniireducens (strain Rf4) (Geobacter uraniireducens): hisI, Phosphoribosyl-AMP cyclohydrolase (A5G6I6; by sequence model)
- Gloeobacter violaceus (strain ATCC 29082 / PCC 7421): hisI, Histidine biosynthesis bifunctional protein HisIE (Q7NLB5; by sequence model)
- Gluconobacter oxydans (strain 621H) (Gluconobacter suboxydans): hisI, Phosphoribosyl-AMP cyclohydrolase (Q5FPD9; by sequence model)
- Granulibacter bethesdensis (strain ATCC BAA-1260 / CGDNIH1): hisI, Phosphoribosyl-AMP cyclohydrolase (Q0BTI5; by sequence model)
- Haemophilus influenzae (strain ATCC 51907 / DSM 11121 / KW20 / Rd): hisI, Histidine biosynthesis bifunctional protein HisIE (P44434)
- Halalkalibacterium halodurans (strain ATCC BAA-125 / DSM 18197 / FERM 7344 / JCM 9153 / C-125) (Bacillus halodurans): hisI, Histidine biosynthesis bifunctional protein HisIE (Q9K6Z7)
- Haloarcula marismortui (strain ATCC 43049 / DSM 3752 / JCM 8966 / VKM B-1809) (Halobacterium marismortui): hisI, Phosphoribosyl-AMP cyclohydrolase (Q5UZH6; by sequence model)
- Halobacterium salinarum (strain ATCC 29341 / DSM 671 / R1): hisI, Phosphoribosyl-AMP cyclohydrolase (B0R7I1; by sequence model)
- Halobacterium salinarum (strain ATCC 700922 / JCM 11081 / NRC-1) (Halobacterium halobium): hisI, Phosphoribosyl-AMP cyclohydrolase (Q9HN23; by sequence model)
- Haloquadratum walsbyi (strain DSM 16790 / HBSQ001): hisI, Phosphoribosyl-AMP cyclohydrolase (Q18DH0; by sequence model)
- Halorhodospira halophila (strain DSM 244 / SL1) (Ectothiorhodospira halophila (strain DSM 244 / SL1)): hisI, Phosphoribosyl-AMP cyclohydrolase (A1WXS8; by sequence model)
- Helicobacter hepaticus (strain ATCC 51449 / 3B1): hisI, Histidine biosynthesis bifunctional protein HisIE (Q7VJ02; by sequence model)
- Herminiimonas arsenicoxydans: hisI, Phosphoribosyl-AMP cyclohydrolase (A4G9I5; by sequence model)
- Hydrogenovibrio crunogenus (strain DSM 25203 / XCL-2) (Thiomicrospira crunogena): hisI, Phosphoribosyl-AMP cyclohydrolase (Q31J60; by sequence model)
- Hyphomonas neptunium (strain ATCC 15444): hisI, Phosphoribosyl-AMP cyclohydrolase (Q0BWU4; by sequence model)
- Ignicoccus hospitalis (strain KIN4/I / DSM 18386 / JCM 14125): hisI, Phosphoribosyl-AMP cyclohydrolase (A8A9Z2; by sequence model)
- Jannaschia sp. (strain CCS1): hisI, Phosphoribosyl-AMP cyclohydrolase (Q28PE4; by sequence model)
- Janthinobacterium sp. (strain Marseille) (Minibacterium massiliensis): hisI, Phosphoribosyl-AMP cyclohydrolase (A6T375; by sequence model)
- Klebsiella pneumoniae: hisI, Histidine biosynthesis bifunctional protein HisIE (O24714)
- Kluyveromyces lactis (strain ATCC 8585 / CBS 2359 / DSM 70799 / NBRC 1267 / NRRL Y-1140 / WM37) (Yeast) (Candida sphaerica): HIS4, Histidine biosynthesis trifunctional protein (O13471)
- Komagataella pastoris (Yeast) (Pichia pastoris): HIS4, Histidine biosynthesis trifunctional protein (P45353)
- Lacticaseibacillus casei (strain BL23) (Lactobacillus casei): hisI, Phosphoribosyl-AMP cyclohydrolase (B3WED0; by sequence model)
- Lacticaseibacillus paracasei (strain ATCC 334 / BCRC 17002 / CCUG 31169 / CIP 107868 / KCTC 3260 / NRRL B-441) (Lactobacillus paracasei): hisI, Phosphoribosyl-AMP cyclohydrolase (Q039B6; by sequence model)
- Lactiplantibacillus plantarum (strain ATCC BAA-793 / NCIMB 8826 / WCFS1) (Lactobacillus plantarum): hisI, Phosphoribosyl-AMP cyclohydrolase (Q88UE4; by sequence model)
- Lactococcus lactis subsp. lactis (strain IL1403) (Streptococcus lactis): hisI, Histidine biosynthesis bifunctional protein HisIE (Q02130)
- Leifsonia xyli subsp. xyli (strain CTCB07): hisI, Phosphoribosyl-AMP cyclohydrolase (Q6AF72; by sequence model)
- Leptospira interrogans serogroup Icterohaemorrhagiae serovar Lai (strain 56601): hisI, Phosphoribosyl-AMP cyclohydrolase (Q8F8K4)
- Leptospira interrogans serogroup Icterohaemorrhagiae serovar copenhageni (strain Fiocruz L1-130): hisI, Phosphoribosyl-AMP cyclohydrolase (P62392)
- Leptothrix cholodnii (strain ATCC 51168 / LMG 8142 / SP-6) (Leptothrix discophora (strain SP-6)): hisI, Phosphoribosyl-AMP cyclohydrolase (B1XX97; by sequence model)
- Listeria innocua serovar 6a (strain ATCC BAA-680 / CLIP 11262): hisI, Phosphoribosyl-AMP cyclohydrolase (Q92E89; by sequence model)
- Listeria monocytogenes serotype 4a (strain HCC23): hisI, Phosphoribosyl-AMP cyclohydrolase (B8DA63; by sequence model)
- Listeria monocytogenes serotype 4b (strain CLIP80459): hisI, Phosphoribosyl-AMP cyclohydrolase (C1L0J1; by sequence model)
- Listeria monocytogenes serotype 4b (strain F2365): hisI, Phosphoribosyl-AMP cyclohydrolase (Q722Y8; by sequence model)
- Listeria monocytogenes serovar 1/2a (strain ATCC BAA-679 / EGD-e): hisI, Phosphoribosyl-AMP cyclohydrolase (Q8Y9G6; by sequence model)
- Listeria welshimeri serovar 6b (strain ATCC 35897 / DSM 20650 / CCUG 15529 / CIP 8149 / NCTC 11857 / SLCC 5334 / V8): hisI, Phosphoribosyl-AMP cyclohydrolase (A0AG14; by sequence model)
- Magnetococcus marinus (strain ATCC BAA-1437 / JCM 17883 / MC-1): hisI, Phosphoribosyl-AMP cyclohydrolase (A0LCF4; by sequence model)
- Marinobacter nauticus (strain ATCC 700491 / DSM 11845 / VT8) (Marinobacter aquaeolei): hisI, Phosphoribosyl-AMP cyclohydrolase (A1U670; by sequence model)
- Mesorhizobium japonicum (strain LMG 29417 / CECT 9101 / MAFF 303099) (Mesorhizobium loti (strain MAFF 303099)): hisI, Phosphoribosyl-AMP cyclohydrolase (Q98LQ5; by sequence model)
- Methanobrevibacter smithii (strain ATCC 35061 / DSM 861 / OCM 144 / PS): hisI, Phosphoribosyl-AMP cyclohydrolase (A5UMF9; by sequence model)
- Methanocaldococcus jannaschii (strain ATCC 43067 / DSM 2661 / JAL-1 / JCM 10045 / NBRC 100440) (Methanococcus jannaschii): hisI, Phosphoribosyl-AMP cyclohydrolase (Q58825; by sequence model)
- Methanocella arvoryzae (strain DSM 22066 / NBRC 105507 / MRE50): hisI, Phosphoribosyl-AMP cyclohydrolase (Q0W7V3; by sequence model)
